# Histone-lysine N-methyltransferase SETD7 (SETD7, UniProt F1MUT0)

Organism: not recorded
EC: 2.1.1.43

## Function
Histone methyltransferase that specifically monomethylates 'Lys-4' of histone H3. H3 'Lys-4' methylation represents a specific tag for epigenetic transcriptional activation. Plays a central role in the transcriptional activation of genes.

## Reactions catalysed
S-Adenosylmethionine + L-Lysine => S-Adenosylhomocysteine + N6,N6,N6-Trimethyl-L-lysine